diacetyl reductase [(S)-acetoin forming]
EC 1.1.1.304
Class: Oxidoreductases > Acting on the CH-OH group of donors > With NAD+ or NADP+ as acceptor
Systematic name: (S)-acetoin:NAD+ oxidoreductase
Also called: (S)-acetoin dehydrogenase

## Reaction
- (S)-acetoin + NAD+ = diacetyl + NADH + H+

## Reactions in KEGG
- Diacetyl + NADH + H+ <=> (S)-Acetoin + NAD+ (R09078)

## Substrates
- (S)-acetoin; NAD+

## Products
- diacetyl; NADH; H+

## Pathways
- Butanoate metabolism (map00650)
- Biosynthesis of secondary metabolites (map01110)

## Comment
- The reaction is catalysed in the reverse direction. This activity is usually associated with butanediol dehydrogenase activity (EC 1.1.1.4 or EC 1.1.1.76). While the butanediol dehydrogenase activity is reversible, diacetyl reductase activity is irreversible. This enzyme has been reported in the bacteria Geobacillus stearothermophilus, Enterobacter aerogenes and Klebsiella pneumoniae [1-3]. Different from EC 1.1.1.303, diacetyl reductase [(R)-acetoin forming].

## Orthologs
- meso-butanediol dehydrogenase / (S,S)-butanediol dehydrogenase / diacetyl reductase (budC, K18009)
- meso-butanediol dehydrogenase / (S,S)-butanediol dehydrogenase / diacetyl reductase (butA, budC, K03366)

## History
- EC 1.1.1.304 created 2010 (EC 1.1.1.5 created 1961, modified 1976, part incorporated 2010)

## References
- Giovannini PP et al. Properties of diacetyl (acetoin) reductase from Bacillus stearothermophilus. Bioorg Med Chem 4:1197-201 (1996) PMID:8879540
- Carballo J et al. Purification, characterization and some properties of diacetyl(acetoin) reductase from Enterobacter aerogenes. Eur J Biochem 198:327-32 (1991) PMID:2040298
- Ui et al. Sequence analysis of the gene for and characterization of D-acetoin forming meso-2,3-butanediol dehydrogenase of Klebsiella pneumoniae expressed in Escherichia coli. J Ferment Bioeng 83:32-37 (1997)
